MNXR179024: TRANS-RXNAVI-27596.ce.brachyexp.CPD-9550_CPD-9550

Reaction: PMF [side 1] + 6,6-kestotetraose [side 2] = PMF [side 2] + 6,6-kestotetraose [side 1]
Mass and charge balanced. Transport between compartments.
Compounds:
- PMF (MNXM01; mnx:PMF), H, charge 1, SMILES [H+]
- 6,6-kestotetraose (MNXM1363484; seedM:cpd25730), C24H42O21, charge 0, SMILES OC[C@@H]1O[C@H](O[C@]2(CO)O[C@H](CO[C@]3(CO)O[C@H](CO[C@]4(CO)O[C@H](CO)[C@@H](O)[C@@H]4O)[C@@H](O)[C@@H]3O)[C@@H](O)[C@@H]2O)[C@H](O)[C@@H](O)[C@@H]1O

The same reaction in each source database:
- ModelSEED rxn29839 (TRANS-RXNAVI-27596.ce.brachyexp.CPD-9550_CPD-9550): H+ [inside] + 6,6-kestotetraose [outside] = H+ [outside] + 6,6-kestotetraose [inside]
